EC 5.3.1.26: galactose-6-phosphate isomerase (BRENDA)
Reaction: D-galactose 6-phosphate = D-tagatose 6-phosphate
Class: Isomerases > Intramolecular oxidoreductases > Interconverting aldoses and ketoses, and related compounds
Synonyms: Isomerase, galactose 6-phosphate, D-galactose 6-phosphate isomerase, GPI, D-galactose-6-phosphate ketol-isomerase, galactose-6-phosphate isomerase, LacAB, tagatose-6-phosphate isomerase, D-galactose-6-phosphate isomerase
BRENDA pathways: metabolism of disaccharids
KEGG pathways: Galactose metabolism; Pentose and glucuronate interconversions
MetaCyc pathways: lactose and galactose degradation I

Protein:
- Staphylococcus aureus, Staphylococcus aureus NCTC8511, Lactococcus lactis [Anderson 1982, Bissett 1980, Lim 2011, Kim 2010]
- subsp. lactis; Lactococcus lactis [Van Rooijen 1991]
- A0A0D6UDD4; Lacticaseibacillus rhamnosus [Jung 2013]
- lacB (P23495); Lactococcus lactis [Park 2007]

Natural substrates and products:
- D-Galactose 6-phosphate -> ? (inducible enzyme in catabolism of lactose and D-galactose); Staphylococcus aureus, Staphylococcus aureus NCTC8511 [Anderson 1982, Bissett 1980]
- D-Galactose 6-phosphate <=> D-Tagatose 6-phosphate; Lacticaseibacillus rhamnosus [Jung 2013]

Substrates and products:
- 2 D-lyxose <=> D-xylulose + D-xylose; Lactococcus lactis [Park 2007]
- 2 D-psicose <=> D-allose + D-altrose; Lactococcus lactis [Park 2007]
- 2 L-lyxose <=> L-xylulose + L-xylose; Lactococcus lactis [Park 2007]
- D-allose -> D-psicose; Lacticaseibacillus rhamnosus [Jung 2013]
- D-allose <=> D-psicose; Lactococcus lactis [Lim 2011]
- D-allose <=> D-psicose + D-altrose; Lactococcus lactis [Park 2007]
- D-altrose <=> D-psicose + D-allose; Lactococcus lactis [Park 2007]
- D-arabinose <=> D-ribulose + D-ribose; Lactococcus lactis [Park 2007]
- D-fructose <=> D-glucose + D-mannose; Lactococcus lactis [Park 2007]
- D-Galactose 6-phosphate -> D-Tagatose 6-phosphate; Staphylococcus aureus, Staphylococcus aureus NCTC8511, Lactococcus lactis [Anderson 1982, Van Rooijen 1991, Kim 2010]
- D-Galactose 6-phosphate -> D-Tagatose 6-phosphate (r); Staphylococcus aureus [Bissett 1980]
- D-Galactose 6-phosphate <=> D-Tagatose 6-phosphate; Lactococcus lactis [Park 2007, Lim 2011]
- D-galactose <=> D-tagatose + D-talose; Lactococcus lactis [Park 2007]
- D-glucose <=> D-fructose + D-mannose; Lactococcus lactis [Park 2007]
- D-glucose <=> D-sorbose + D-idose; Lactococcus lactis [Park 2007]
- D-mannose <=> D-fructose + D-glucose; Lactococcus lactis [Park 2007]
- D-psicose <=> D-allose + D-altrose (product: the enzyme produces significant quantities of D-altrose as a byproduct); Lactococcus lactis [Lim 2011]
- D-ribose -> D-ribulose; Lacticaseibacillus rhamnosus [Jung 2013]
- D-ribose <=> D-ribulose + D-arabinose; Lactococcus lactis [Park 2007]
- D-ribulose <=> D-ribose + D-arabinose; Lactococcus lactis [Park 2007]
- D-sorbose <=> D-glucose + D-idose; Lactococcus lactis [Park 2007]
- D-talose <=> D-tagatose; Lactococcus lactis [Park 2007]
- D-Xylose <=> D-Xylulose; Lactococcus lactis [Park 2007]
- D-xylulose <=> D-xylose + D-lyxose; Lactococcus lactis [Park 2007]
- L-fructose <=> L-glucose + L-mannose; Lactococcus lactis [Park 2007]
- L-galactose <=> L-tagatose + L-talose; Lactococcus lactis [Park 2007]
- L-glucose <=> L-fructose; Lactococcus lactis [Park 2007]
- L-ribulose <=> L-ribose + L-arabinose; Lactococcus lactis [Park 2007]
- L-tagatose <=> L-galactose + L-talose; Lactococcus lactis [Park 2007]
- L-Xylose <=> L-Xylulose; Lactococcus lactis [Park 2007]
- L-xylulose <=> L-xylose + L-lyxose; Lactococcus lactis [Park 2007]

Metals and ions:
- a non-metallic isomerase; Staphylococcus aureus [Kim 2010]
- no effect of Na+, K+, Mn2+, Zn2+, Ba2+, Cu2+, Co2+, Ca2+, Mg2+, Fe3+, Al3+; Lactococcus lactis [Park 2007]

Inhibitors (-):
- NEM; Staphylococcus aureus [Bissett 1980]

KM:
- 1.9 mM for D-tagatose 6-phosphate; Staphylococcus aureus [Anderson 1982, Bissett 1980]
- 143 mM for D-altrose; Lactococcus lactis [Park 2007]
- 58 mM for D-allose; Lactococcus lactis [Park 2007]
- 58 mM for D-allose (pH 7.0, 30°C); Lactococcus lactis [Lim 2011]
- 9.6 mM for D-galactose-6-phosphate; Staphylococcus aureus [Anderson 1982, Bissett 1980]

kcat:
- 0.16 s-1 for D-allose (pH 7.0, 30°C); Lactococcus lactis [Lim 2011]

kcat/KM:
- 0.0028 mM-1 s-1 for D-allose (pH 7.0, 30°C); Lactococcus lactis [Lim 2011]

Specific activity:
- 1.79 µmol/min/mg (of the purified enzyme to produce D-allose); Lactococcus lactis [Park 2007]

Function:
- metabolism (the enzyme participates in galactose metabolism); Lactococcus lactis [Lim 2011]

Variants:
- C65A (inactive); Lacticaseibacillus rhamnosus [Jung 2013]
- D158G (mutation enhances the activity of the enzyme by more than 20%); Staphylococcus aureus [Kim 2010]
- D8N (inactive); Lacticaseibacillus rhamnosus [Jung 2013]
- F160S (mutation enhances the activity of the enzyme by more than 20%); Staphylococcus aureus [Kim 2010]
- G132D (mutation enhances the activity of the enzyme by more than 20%); Staphylococcus aureus [Kim 2010]
- H96A (the mutant exhibits 25fold lower activity compared with the wild type enzyme activity); Lacticaseibacillus rhamnosus [Jung 2013]
- H9A (inactive); Lacticaseibacillus rhamnosus [Jung 2013]
- N97A (the mutant has an activity level of approximately 30% that of the wild type enzyme); Lacticaseibacillus rhamnosus [Jung 2013]
- T67A (the catalytic activity of the mutant is approximately 20fold lower than that of the wild type enzyme); Lacticaseibacillus rhamnosus [Jung 2013]
- V54A (mutation enhances the activity of the enzyme by more than 20%); Staphylococcus aureus [Kim 2010]

Subunits:
- x * 15000 + x * 19000, SDS-PAGE; Lactococcus lactis [Van Rooijen 1991]
- heterotetramer (2 * 19000 + 1 * 15000, SDS-PAGE); Lacticaseibacillus rhamnosus [Jung 2013]
- octamer (hetero-octamer, LacA and LacB subunits); Lactococcus lactis [Park 2007]

Molecular weight:
- 135500 Da (native enzyme by gel filtration); Lactococcus lactis [Park 2007]
- 15000 Da (2 * 19000 + 1 * 15000, SDS-PAGE); Lacticaseibacillus rhamnosus [Jung 2013]
- 15000 Da (LacA subunit, SDS-PAGE); Lactococcus lactis [Park 2007]
- 15000 Da (x * 15000 + x * 19000, SDS-PAGE); Lactococcus lactis [Van Rooijen 1991]
- 19000 Da (2 * 19000 + 1 * 15000, SDS-PAGE); Lacticaseibacillus rhamnosus [Jung 2013]
- 19000 Da (LacB subunit, SDS-PAGE); Lactococcus lactis [Park 2007]
- 19000 Da (x * 15000 + x * 19000, SDS-PAGE); Lactococcus lactis [Van Rooijen 1991]
- 99000-100000 Da (sucrose density gradient centrifugation, gel filtration); Staphylococcus aureus [Anderson 1982, Bissett 1980]

pH optimum:
- 7; Lactococcus lactis [Park 2007, Lim 2011]
- 8.2; Staphylococcus aureus [Anderson 1982]
- 8.2-9.2; Staphylococcus aureus [Bissett 1980]

Temperature optimum:
- 30 °C; Lactococcus lactis [Park 2007, Lim 2011]

pH stability:
- 6.5 (completely unstable at pH values below pH 6.5); Staphylococcus aureus [Bissett 1980]
- 9; Lactococcus lactis [Park 2007]

Stability:
- 2-mercaptoethanol stabilizes the enzyme during purification; Staphylococcus aureus [Bissett 1980]
- completely unstable to freezing in phosphate buffer, pH 7.5, even in the presence of 15% v/v glycerol; Staphylococcus aureus [Bissett 1980]

Storage:
- -20°C, stable for several weeks; Staphylococcus aureus [Anderson 1982, Bissett 1980]

Crystal structure:
- in complex with D-tagatose-6-phosphate, hanging drop vapor diffusion method, using 0.2 M potassium formate containing 20% (w/v) PEG 3350; Lacticaseibacillus rhamnosus [Jung 2013]

Cloning:
- expressed in Escherichia coli BL21(DE3) cells; Lacticaseibacillus rhamnosus [Jung 2013]
- expression of both lacA and lacB is required to obtain galactose-6-phosphate isomerase activity; Lactococcus lactis [Van Rooijen 1991]
- overexpression in Escherichia coli; Lactococcus lactis [Park 2007]

Purification:
- HisTrap column chromatography and Superdex 200 gel filtration; Lacticaseibacillus rhamnosus [Jung 2013]
- of the recombinant protein by HiTrap Q HP column chromatography; Lactococcus lactis [Park 2007]

Names used:
- D-galactose-6-phosphate isomerase; Lacticaseibacillus rhamnosus [Jung 2013]
- galactose-6-phosphate isomerase; Lactococcus lactis [Park 2007]
- GPI; Lactococcus lactis [Lim 2011]
- LacAB; Lactococcus lactis, Lacticaseibacillus rhamnosus [Park 2007, Jung 2013]
- tagatose-6-phosphate isomerase; Staphylococcus aureus [Kim 2010]

References:
[Anderson 1982] Anderson, R.L.; Bissett, D.L. D-Galactose-6-phosphate isomerase (1982), Methods Enzymol., 89, 562-565.
[Bissett 1980] Bissett, D.L.; Wenger, W.C.; Anderson, R.L. Lactose and D-galactose metabolism in Staphylococcus aureus. II. Isomerization of D-galactose 6-phosphate to D-tagatose 6-phosphate by a specific D-galactose-6-phosphate isomerase (1980), J. Biol. Chem., 255, 8740-8744.
[Van Rooijen 1991] Van Rooijen, R.J.; van Schalkwijk, S.; de Vos, W.M. Molecular cloning, characterization, and nucleotide sequence of the tagatose 6-phosphate pathway gene cluster of the lactose operon of Lactose operon of Lactococcus lactis (1991), J. Biol. Chem., 266, 7176-7181.
[Park 2007] Park, H.Y.; Park, C.S.; Kim, H.J.; Oh, D.K. Substrate specificity of a galactose 6-phosphate isomerase from Lactococcus lactis that produces d-allose from d-psicose (2007), J. Biotechnol., 132, 88-95.
[Lim 2011] Lim, Y.; Oh, D. Microbial metabolism and biotechnological production of D-allose (2011), Appl. Microbiol. Biotechnol., 91, 229-235.
[Kim 2010] Kim, H.; Uhm, T.; Kim, S.; Kim, P. Escherichia coli arabinose isomerase and Staphylococcus aureus tagatose-6-phosphate isomerase: Which is a better template for directed evolution of non-natural substrate isomerization? (2010), J. Microbiol. Biotechnol., 20, 1018-1021.
[Jung 2013] Jung, W.S.; Singh, R.K.; Lee, J.K.; Pan, C.H. Crystal structure and substrate specificity of D-galactose-6-phosphate isomerase complexed with substrates (2013), PLoS ONE, 8, e72902.